Ortholog: transmembrane protease serine 11D
KEGG ortholog K09641
Symbol: TMPRSS11D
EC: 3.4.21.-

## Pathways
Influenza A (map05164)

## Functional classification
KEGG Orthology (KO) > Brite Hierarchies > Protein families: metabolism > Peptidases and inhibitors
Peptidases and inhibitors > Serine peptidases > Family S1: chymotrypsin family

## Genes in model organisms
Homo sapiens (human): TMPRSS11D
Mus musculus (house mouse): Tmprss11d
Rattus norvegicus (rat): Tmprss11d

## References
Bicknell AB et al. Characterization of a serine protease that cleaves pro-gamma-melanotropin at the adrenal to stimulate growth. Cell 105:903-12 (2001) doi:10.1016/S0092-8674(01)00403-2
Yamaoka K et al. Cloning and characterization of the cDNA for human airway trypsin-like protease. J Biol Chem 273:11895-901 (1998) PMID:9565616
